SCD5, stearoyl-CoA desaturase 5 (Homo sapiens)
==============================================

Lipid-related gene in the LIPID MAPS Proteome Database (LMP006728). Gene ID 79966. UniProt Q86SK9.

Synonyms: ACOD4; FADS4; HSCD5; SCD2; SCD4
Alternate names: stearoyl-CoA desaturase 5; acyl-CoA-desaturase 4; stearoyl-CoA 9-desaturase; stearoyl-CoA desaturase 4
Map Location: 4q21.22
EC Number: 1.14.19.1
Summary: Stearoyl-CoA desaturase (SCD; EC 1.14.99.5) is an integral membrane protein of the endoplasmic reticulum that catalyzes the formation of monounsaturated fatty acids from saturated fatty acids. SCD may be a key regulator of energy metabolism with a role in obesity and dislipidemia. Four SCD isoforms, Scd1 through Scd4, have been identified in mouse. In contrast, only 2 SCD isoforms, SCD1 (MIM 604031) and SCD5, have been identified in human. SCD1 shares about 85% amino acid identity with all 4 mouse SCD isoforms, as well as with rat Scd1 and Scd2. In contrast, SCD5 shares limited homology with the rodent SCDs and appears to be unique to primates (Wang et al., 2005 [PubMed 15907797]).[supplied by OMIM, Mar 2008]
Catalytic Activity: Stearoyl-CoA + 2 ferrocytochrome b5 + O(2) + 2 H(+) = oleoyl-CoA + 2 ferricytochrome b5 + 2 H(2)O.
Cofactor: Name=Fe cation; Xref=ChEBI
Function: Fatty acid delta-9-desaturase that introduces a double bond in fatty acyl-coenzyme A at the delta-9 position.
Similarity: Belongs to the fatty acid desaturase family.
Subcellular Location: Endoplasmic reticulum membrane ; Multi-pass membrane protein .
Tissue Specificity: Detected in fetal brain, and at lower levels in fetal kidney. Detected in adult brain and pancreas, and at lower levels in kidney and lung. {ECO
KEGG pathways: AMPK signaling pathway; Biosynthesis of unsaturated fatty acids; PPAR signaling pathway
BioCyc pathways: oleate biosynthesis II (animals)
GO function: iron ion binding (IEA); stearoyl-CoA 9-desaturase activity (IEA)
GO process: fatty acid biosynthetic process (IEA)
GO component: endoplasmic reticulum (IEA); integral component of membrane (IEA)
Domains: Fatty acid desaturase, type 1; Fatty acid desaturase, type 1, C-terminal; Fatty acid desaturase, type 1, core